Fadrozole
Rattus norvegicus, Comparative Toxicogenomics Database, MeSH D017316

Fadrozole results in decreased expression of protein:
- Ace, AGTR1 (PMID 18586661)

Fadrozole results in increased expression of protein:
- Ace2, Agtr2 (PMID 18586661)

Effects on cell and tissue processes:
- Fadrozole results in increased monoatomic ion transport, in Heart Ventricles, Myocytes, Cardiac (PMID 18414392)
- Fadrozole results in decreased response to oxidative stress, in Heart Ventricles (PMID 18586661)
- Fadrozole results in decreased response to oxidative stress, in Heart Ventricles, Myocytes, Cardiac (PMID 18414392)
- Fadrozole results in decreased vasoconstriction, in Cardiovascular System (PMID 18586661)
